A KEGG ortholog group

Reactions catalysed:
* (S)-Allantoin <=> (R)(-)-Allantoin (R03925)

Pathways:
* Purine metabolism (map00230)
* Metabolic pathways (map01100)
* Microbial metabolism in diverse environments (map01120)

Functional classification:
* Enzymes > 5. Isomerases > 5.1  Racemases and epimerases > 5.1.99  Acting on other compounds > 5.1.99.3  this ortholog

Name of this ortholog: allantoin racemase
KEGG ortholog K16841
Symbol: hpxA
EC: 5.1.99.3

References:
* Pope SD et al. Purine utilization by Klebsiella oxytoca M5al: genes for ring-oxidizing and -opening enzymes. J Bacteriol 191:1006-17 (2009) doi:10.1128/JB.01281-08
